MNXR152434: UDP-glucose:pelargonidin 3-O-rutinoside 5-O-beta-D-glucosyltransferase

Reaction: UDP (MNXM1102128) + H(+) (MNXM1) + pelargonidin 3-O-rutinoside 5-O-beta-D-glucoside (MNXM29447) = UDP-alpha-D-glucose (MNXM1364019) + pelargonidin 3-O-rutinoside (MNXM1368877)
Mass and charge balanced.
Compounds:
- UDP (MNXM1102128; chebi:58223), C9H11N2O12P2, charge -3, SMILES O=C1C=CN([C@@H]2O[C@H](COP(=O)([O-])OP(=O)([O-])[O-])[C@@H](O)[C@H]2O)C(=O)N1
- H(+) (MNXM1; mnx:PROTON), H, charge 1, SMILES [H+]
- pelargonidin 3-O-rutinoside 5-O-beta-D-glucoside (MNXM29447; chebi:60001), C33H40O19, charge 0, SMILES C[C@@H]1O[C@@H](OC[C@H]2O[C@@H](OC3=CC4=C(O[C@@H]5O[C@H](CO)[C@@H](O)[C@H](O)[C@H]5O)C=C([O-])C=C4[O+]=C3C3=CC=C(O)C=C3)[C@H](O)[C@@H](O)[C@@H]2O)[C@H](O)[C@H](O)[C@H]1O
- UDP-alpha-D-glucose (MNXM1364019; chebi:58885), C15H22N2O17P2, charge -2, SMILES O=C1C=CN([C@@H]2O[C@H](COP(=O)([O-])OP(=O)([O-])O[C@H]3O[C@H](CO)[C@@H](O)[C@H](O)[C@H]3O)[C@@H](O)[C@H]2O)C(=O)N1
- pelargonidin 3-O-rutinoside (MNXM1368877; chebi:60048), C27H30O14, charge 0, SMILES C[C@@H]1O[C@@H](OC[C@H]2O[C@@H](OC3=CC4=C([O-])C=C(O)C=C4[O+]=C3C3=CC=C(O)C=C3)[C@H](O)[C@@H](O)[C@@H]2O)[C@H](O)[C@H](O)[C@H]1O
EC numbers: 2.4.1.116 (cyanidin 3-O-rutinoside 5-O-glucosyltransferase)

The same reaction in each source database:
- KEGG R06803 (UDP-glucose:pelargonidin 3-O-rutinoside 5-O-beta-D-glucosyltransferase): Pelargonidin 3-O-rutinoside + UDP-glucose <=> Pelargonidin 3-O-rutinoside 5-O-beta-D-glucoside + UDP
- Rhea 24861: pelargonidin 3-O-rutinoside + UDP-alpha-D-glucose = pelargonidin 3-O-rutinoside 5-O-beta-D-glucoside + UDP + H(+)
